Pathway: glycerophospholipid metabolism
Organism: Shigella flexneri

Class: Membrane lipid metabolism

Member: Glycerol-3-phosphate dehydrogenase [NAD(P)+], gene gpsA (SF3647), UniProt P0A6T0, EC 1.1.1.94
  dihydroxyacetone phosphate + NADH + H(+) => sn-glycerol 3-phosphate + NAD(+) [RHEA:11092]
  dihydroxyacetone phosphate + NADPH + H(+) => sn-glycerol 3-phosphate + NADP(+) [RHEA:11096]
  Location: Cytoplasm
  Function: Catalyzes the reduction of the glycolytic intermediate dihydroxyacetone phosphate (DHAP) to sn-glycerol 3-phosphate (G3P), the key precursor for phospholipid synthesis.
  Evidence for the pathway: by sequence model
